Organism: Homo sapiens

Steps:

Reaction 1: Mutant MRAS:SHOC2:PPP1CC complexes dephosphorylate inactive RAFs
Equation: inactive RAFs:YWHAB dimer + H2O => Pi + dephosphorylated inactive RAFS:YWHAB dimer
Takes place in: cytosol
Enzyme or catalyst: mutant MRAS:SHOC2:PP1 complexes [plasma membrane], protein serine/threonine phosphatase activity (active unit: PPP1CB, PPP1CB) (EC 3.1.3.16)
PP1-mediated dephosphorylation of RAF occurs in the context of a ternary complex consisting of SHOC2 and the RAS protein family member MRAS in its GTP-bound form (Rodriguez-Viciano et al, 2006; Young et al, 2013; reviewed in Simanshu et al, 2017). Consistent with a role of this ternary complex in promoting RAF signaling, activating mutations in SHOC2, MRAS and PP1 are associated with increased RAF pathway activity in Noonan syndrome (Cordeddu et al, 2009; Gripp et al, 2016; Motta et al, 2016; Higgin et al, 2017; Motta et al, 2019a,b; Young et al, 2018).
Where:
  inactive RAFs:YWHAB dimer = complex of YWHAB dimer, inactive RAFs
  YWHAB dimer = complex of 2 YWHAB
  inactive RAFs = any of p-S259,S621-RAF1, p-S214,S582 ARAF, p-S365,S446,S729 BRAF
  p-S259,S621-RAF1: with O-phospho-L-serine at 259, O-phospho-L-serine at 621
  p-S214,S582 ARAF: with O-phospho-L-serine at 214, O-phospho-L-serine at 582
  p-S365,S446,S729 BRAF: with O-phospho-L-serine at 365, O-phospho-L-serine at 446, O-phospho-L-serine at 729
  dephosphorylated inactive RAFS:YWHAB dimer = complex of dephosphorylated inactive RAFs, YWHAB dimer
  dephosphorylated inactive RAFs = any of p-S446,S729-BRAF, p-S582 ARAF, p-S621-RAF1
  p-S446,S729-BRAF: with O-phospho-L-serine at 446, O-phospho-L-serine at 729
  p-S582 ARAF: with O-phospho-L-serine at 582
  p-S621-RAF1: with O-phospho-L-serine at 621
  mutant MRAS:SHOC2:PP1 complexes = any of S-GCC MRAS mutants:GTP:SHOC2:PP1, S-GCC MRAS:GTP:SHOC2 S2G:PP1, S-GCC MRAS:GTP:SHOC2:PP1 mutants
  S-GCC MRAS mutants:GTP:SHOC2:PP1 = complex of PPP1CB, PPP1CB, SHOC2, MRAS mutants:GTP
  PPP1CB, PPP1CB = any of PPP1CB, PPP1CC
  MRAS mutants:GTP = complex of GTP, MRAS mutants
  MRAS mutants = any of S-GGC MRAS G23V, S-GGC MRAS T68I, S-GGC MRAS G23R, S-GGC MRAS G23D
  S-GGC MRAS G23V: with S-geranylgeranyl-L-cysteine at 205
  S-GGC MRAS T68I: with S-geranylgeranyl-L-cysteine at 205
  S-GGC MRAS G23R: with S-geranylgeranyl-L-cysteine at 205
  S-GGC MRAS G23D: with S-geranylgeranyl-L-cysteine at 205
  S-GCC MRAS:GTP:SHOC2 S2G:PP1 = complex of PPP1CB, PPP1CB, S-GCC MRAS:GTP, SHOC2 gain-of-function mutants
  S-GCC MRAS:GTP = complex of GTP, S-GGC MRAS
  S-GGC MRAS: with S-geranylgeranyl-L-cysteine at 205
  SHOC2 gain-of-function mutants = any of SHOC2 Q269_H270delinsHY, SHOC2 S2G
  SHOC2 Q269_H270delinsHY: with Replacement of residues 269 to 270 by HY
  S-GCC MRAS:GTP:SHOC2:PP1 mutants = complex of S-GCC MRAS:GTP, SHOC2, PPP1CB mutants
  PPP1CB mutants = any of PPP1CB A56P, PPP1CB P49R
Evidence (PubMed): 28666118, 31059601, 30348783, 31108500, 24211266, 16630891, 27466182, 28289718, 19684605, 27264673
Follows, from another pathway: Inactive RAFs bind YWHAB

Genes (8): ARAF, BRAF, MRAS, PPP1CB, PPP1CC, RAF1, SHOC2, YWHAB

Name of the pathway: Gain-of-function MRAS complexes activate RAF signaling
Reactome R-HSA-9726842

Parent pathway: Signaling by MRAS-complex mutants

This pathway describes the effect of activating mutations of MRAS-complex components on RAF activation (reivewed in Simanshu et al, 2017).
Evidence (PubMed): 28666118